A biochemical reaction

Equation
2 Reduced adrenal ferredoxin + Androstenedione + Oxygen + 2 H+ <=> 11beta-Hydroxyandrost-4-ene-3,17-dione + 2 Oxidized adrenal ferredoxin + H2O

Compounds
  H2O (C00001, H2O)
  Oxygen (C00007, O2)
  H+ (C00080, H)
  Androstenedione (C00280, C19H26O2)
  Reduced adrenal ferredoxin (C00662)
  Oxidized adrenal ferredoxin (C00667)
  11beta-Hydroxyandrost-4-ene-3,17-dione (C05284, C19H26O3)

Substrate-product pairs
  Androstenedione / 11beta-Hydroxyandrost-4-ene-3,17-dione (RC00661)

Pathways
  Steroid hormone biosynthesis (map00140)
  Metabolic pathways (map01100)

This reaction is androstenedione,reduced-adrenal-ferredoxin:oxygen oxidoreductase (11-hydroxylating).
KEGG reaction R02725

Enzymes
  1.99.1.8 Deleted entry (EC 1.14.15.4)

Orthologs
  steroid 11beta-monooxygenase (CYP11B1, K00497): human CYP11B1
  steroid 11beta-monooxygenase / corticosterone 18-monooxygenase (CYP11B2, K07433): human CYP11B2
